Pathway figure: HER2 signaling pathway, mechanism of action of targeted therapies, and resistance mechanisms
Paper: The Changing Paradigm for the Treatment of HER2-Positive Breast Cancer. Aena Patel, et al. Cancers (Basel). 2020 Aug;12(8):2081. PMC7464074, F1
Candidate Homo sapiens genes, from OCR of the figure and alias matching: IGF1R, PTEN, MTOR

Caption: HER2 signaling pathway, mechanism of action of targeted therapies, and resistance mechanisms. 1. The truncated P95HER2 isoform results in the loss of the extracellular binding site for trastuzumab. 2.–3. Overexpression of other tyrosine kinase receptors, such as IGF1-R and C-met, can continue to trigger downstream signaling despite blockade by trastuzumab. 4. Mutations or loss of PTEN constitutively activates the PI3K signaling pathway.
